STAT6: innate immunity interactions
Curated in InnateDB. Organism: Homo sapiens.

ALOX15 physically interacts with STAT6 (physical interaction; ALOX15 dna). affinity chromatography technology, epithelial cell, lung adenocarcinoma cell line, PMID 11509556; chromatin immunoprecipitation assays, epithelial cell, lung adenocarcinoma cell line, PMID 11509556
CCL1 interacts with STAT6 (physical association; CCL1 dna). chromatin immunoprecipitation assay, epithelial cell of lung, lung adenocarcinoma cell line, PMID 21801248
CCL11 interacts with STAT6 (physical association; CCL11 dna). electrophoretic mobility supershift assay, epithelial cell, bronchial epithelial cell line, PMID 10586089; chromatin immunoprecipitation assay, fibroblast, lung fibroblast, PMID 22573806; chromatin immunoprecipitation assay, epithelial cell of lung, lung adenocarcinoma cell line, PMID 21801248
CCL13 interacts with STAT6 (physical association; CCL13 dna). chromatin immunoprecipitation assay, epithelial cell of lung, lung adenocarcinoma cell line, PMID 21801248
CCL17 interacts with STAT6 (physical association; CCL17 dna). unspecified method, PMID 16810739; chromatin immunoprecipitation assay, T cell, peripheral blood mononuclear cell, PMID 16810739
CCL2 interacts with STAT6 (physical association; CCL2 dna). chromatin immunoprecipitation assay, epithelial cell of lung, lung adenocarcinoma cell line, PMID 21801248
CCL26 interacts with STAT6 (transcriptional regulation; CCL26 dna). electrophoretic mobility shift assay, fibroblast, PMID 11544308; electrophoretic mobility shift assay, epithelial cell, colonic adenocarcinoma cell line, PMID 16084752
CCL26 physically interacts with STAT6 (physical interaction; CCL26 dna). electrophoretic mobility supershift assay, kidney cell line, PMID 18191727
CCL7 interacts with STAT6 (physical association; CCL7 dna). chromatin immunoprecipitation assay, epithelial cell of lung, lung adenocarcinoma cell line, PMID 21801248
CCL8 interacts with STAT6 (physical association; CCL8 dna). chromatin immunoprecipitation assay, epithelial cell of lung, lung adenocarcinoma cell line, PMID 21801248
Complex of 3 interactors (physical association). anti bait coimmunoprecipitation, B cell, Burkitt lymphoma cell line, PMID 21268015
Complex of 3 interactors (physical association). anti bait coimmunoprecipitation, fibroblast, fibrosarcoma cell line, PMID 22000020
Complex of 3 interactors (physical association; TNF dna). electrophoretic mobility shift assay, epithelial cell, osteosarcoma cell line, PMID 15793005
FCER2 interacts with STAT6 (physical association; FCER2 dna). electrophoretic mobility supershift assay, lymphocyte, Burkitt lymphoma cell line, PMID 10601358; electrophoretic mobility supershift assay, B cell, Burkitt lymphoma cell line, PMID 21268015; chromatin immunoprecipitation assay, B cell, Burkitt lymphoma cell line, PMID 21268015
IFNAR1 physically interacts with STAT6 (physical interaction). coimmunoprecipitation, lymphoblast, Burkitt lymphoma cell line, PMID 10490982
IL4R interacts with STAT6 (physical association). anti bait coimmunoprecipitation, B cell, Burkitt lymphoma cell line, PMID 21268015; affinity chromatography technology, PMID 8609418
JAK3 physically interacts with STAT6 (physical interaction). coimmunoprecipitation, myofibroblast cell, lung, PMID 12207328
PTPN2 physically interacts with STAT6 (physical interaction). coimmunoprecipitation, kidney cell line, PMID 17210636; enzymatic study, PMID 17210636
STAT2 interacts with STAT6 (physical association). anti bait coimmunoprecipitation, B cell, Burkitt lymphoma cell line, PMID 21268015; affinity chromatography technology, PMID 10490982
STAT2 physically interacts with STAT6 (physical interaction). coimmunoprecipitation, lymphocyte, Burkitt lymphoma cell line, PMID 10490982
STAT6 interacts with HNF1A (physical association; HNF1A dna). chromatin immunoprecipitation assay, CD4-positive, alpha-beta T cell, peripheral blood mononuclear cell, PMID 20980261
STAT6 interacts with IL19 (physical association; IL19 dna). chromatin immunoprecipitation assay, epithelial cell, bronchial epithelial cell line, PMID 18539194
STAT6 interacts with IRF1 (physical association; STAT6 dna). chromatin immunoprecipitation assay, B cell, plasmacytoma cell line, PMID 20421211
STAT6 interacts with IRF4 (physical association). affinity chromatography technology, dendritic cell, PMID 16272311; chromatin immunoprecipitation assays, dendritic cell, PMID 16272311; unspecified method, PMID 16272311
STAT6 interacts with IRF4 (physical association). pull down, lymphocyte, Burkitt lymphoma cell line, PMID 10601358; anti bait coimmunoprecipitation, lymphocyte, Burkitt lymphoma cell line, PMID 10601358; affinity chromatography technology, PMID 10601358
STAT6 interacts with ITGA2B (physical association; ITGA2B dna). chromatin immunoprecipitation assay, megakaryocyte, acute megakaryocytic leukemia cell line, PMID 20652946
STAT6 interacts with Il4 (transcriptional regulation; Il4 dna). electrophoretic mobility shift assay, PMID 9845517
STAT6 interacts with PRDM1 (physical association; STAT6 dna). chromatin immunoprecipitation assay, B cell, plasmacytoma cell line, PMID 20421211
STAT6 interacts with TMEM173 (physical association). two hybrid, PMID 22000020
STAT6 physically interacts with IGHG4 (physical interaction; IGHG4 dna). electrophoretic mobility supershift assay, B cell, Burkitt lymphoma cell line, PMID 11922943
STAT6 physically interacts with LITAF (physical interaction). two hybrid, PMID 15793005; pull down, PMID 15793005
STAT6 physically interacts with SRC (physical interaction). gst pull down, fibroblast, kidney, PMID 15695802